Organism: Roseobacter denitrificans (strain ATCC 33942 / OCh 114) (Erythrobacter sp. (strain OCh 114)) (Roseobacter denitrificans)

Sub-pathway: (S)-tetrahydrodipicolinate from L-aspartate
Step 3 of 4: 4-hydroxy-tetrahydrodipicolinate synthase, gene dapA (RD1_0972), UniProt Q16BK4, EC 4.3.3.7
  L-aspartate 4-semialdehyde + pyruvate = (2S,4S)-4-hydroxy-2,3,4,5-tetrahydrodipicolinate + H2O + H(+) [RHEA:34171]
  Location: Cytoplasm
  Evidence for the pathway: by sequence model
Step 4 of 4: 4-hydroxy-tetrahydrodipicolinate reductase, gene dapB (RD1_0650), UniProt Q16CE5, EC 1.17.1.8
  (S)-2,3,4,5-tetrahydrodipicolinate + NAD(+) + H2O = (2S,4S)-4-hydroxy-2,3,4,5-tetrahydrodipicolinate + NADH + H(+) [RHEA:35323]
  (S)-2,3,4,5-tetrahydrodipicolinate + NADP(+) + H2O = (2S,4S)-4-hydroxy-2,3,4,5-tetrahydrodipicolinate + NADPH + H(+) [RHEA:35331]
  Location: Cytoplasm
  Evidence for the pathway: by sequence model

Sub-pathway: LL-2,6-diaminopimelate from (S)-tetrahydrodipicolinate (succinylase route)
Step 1 of 3: 2,3,4,5-tetrahydropyridine-2,6-dicarboxylate N-succinyltransferase, gene dapD (RD1_0189), UniProt Q16DM5, EC 2.3.1.117
  (S)-2,3,4,5-tetrahydrodipicolinate + succinyl-CoA + H2O = (S)-2-succinylamino-6-oxoheptanedioate + CoA [RHEA:17325]
  Location: Cytoplasm
  Evidence for the pathway: by sequence model
Step 3 of 3: Succinyl-diaminopimelate desuccinylase, gene dapE (RD1_0185), UniProt Q16DM9, EC 3.5.1.18
  N-succinyl-(2S,6S)-2,6-diaminopimelate + H2O = (2S,6S)-2,6-diaminopimelate + succinate [RHEA:22608]
  Cofactors: Zn(2+), Co(2+)
  Evidence for the pathway: by sequence model

Pathway: L-lysine biosynthesis via DAP pathway (amino-acid biosynthesis) in Roseobacter denitrificans (strain ATCC 33942 / OCh 114) (Erythrobacter sp. (strain OCh 114)) (Roseobacter denitrificans).
